Pathway figure: Emerging Roles of N6-Methyladenosine (m6A) Epitranscriptomics in Toxicology
Paper: Emerging Roles of N6-Methyladenosine (m6A) Epitranscriptomics in Toxicology. Emir Malovic, et al. Toxicol Sci. 2021 May;181(1):13-22. PMC8599717, F2
Text mining of the figure suggests these Homo sapiens genes: METTL3, WTAP, FTO, YTHDF3, YTHDF1, YTHDF2, CCR4, XRN1
Text mining of the figure suggests these Mus musculus genes: Mettl3, Wtap, Fto, am, Ythdf3, Ythdf1, Ythdf2, Ccr4, Xrn1, Caf

Caption: Synthesis of m6A and tiers of its regulation contrasting the prevailing reader theory and the redundant reader theory. During transcription, the methyltransferase writer complex takes methyl groups from SAM and deposits them onto DRACH consensus sequences. Although in the nucleus, methylated mRNAs can be encountered by erasers such as ALKBH5 and FTO (targets small nuclear RNAs and m6Am), or by reader YTHDC1 that can regulate splicing (*occurs on pre-mRNAs) and export from the nucleus. Under the prevailing reader theory, the polymethylated mRNAs are bound by YTHDF3 and YTHDF1 for translation, whereas YTHDF3 and YTHDF2 target them for degradation. Prevailing evidence suggests these polymethylated mRNAs are processed rapidly and sequentially, first being bound for translation and then followed by decay. Under the redundant reader theory, the YTHDFs bind their cognate mRNAs to only and specifically initiate degradation through either the (1) endoribonucleolytic cleavage pathway, via interaction with HRSP12 (recognizes GGUUC sequence) and RNase P/MRP complex, or the (2) deadenylation pathway via interaction with CCR4-NOT. YTHDF binding of polymethylated mRNAs allows for phase separation and partitioning through the binding of their low-complexity domains (dash connections), principally guided to p-bodies. Evidence suggests degradation occurs within p-bodies or may instead be the location of the final stages of mRNA degradation after the initial processing through either endoribonucleolytic cleavage or deadenylation. Upon survivable stressors such as arsenite, YTHDFs bind polymethylated mRNAs and can partition them into stress granules rather than p-bodies, resulting in no degradation of these bound cognate mRNAs. Lastly, how and when transitioning between p-bodies and stress granules occurs and what effects this confers upon the entangled m6A mRNAs remains to be further evaluated.
